Pathway figure: Triple membrane-passing signal mechanism of EGFR transactivation
Paper: Tyrosine kinase signalling in breast cancer: Epidermal growth factor receptor - convergence point for signal integration and diversification. Norbert Prenzel, et al. Breast Cancer Res. 2000;2(3):184-190. PMC138773, Figure 2

Caption: Triple membrane-passing signal mechanism of EGFR transactivation. GPCR-induced EGFR transactivation involves as key elements pro-HB-EGF, an EGF-like growth factor precursor, and a metalloproteinase activity that is induced upon G-protein activation. Therefore, this new mechanistic concept for ligand-dependent GPCR-EGFR cross-talk entails three membrane-passing signals and couples G-protein signalling to activation of the Ras-MAPK pathway.
